Staphylococcus aureus N315 (BioModels MODEL2007150001): Starch and sucrose metabolism
Organism: Staphylococcus aureus
14 reactions and 12 genes.
The model assigns no subsystems; reactions are grouped by the KEGG pathway of their KEGG reaction, so a group may be only a fragment of its pathway.

1. ATP:D-glucose-1-phosphate 6-phosphotransferase (R00949), EC 2.7.1.10
   ATP + D-Glucose 1-phosphate <=> ADP + alpha-D-Glucose 1,6-bisphosphate  (cytosol)

2. Protein-N(pai)-phosphohistidine:sugar N(pai)-phosphotransferase (R00811), EC 2.7.1.211
   Sucrose + Protein N(pi)-phospho-L-histidine <=> Sucrose 6'-phosphate + Protein histidine  (cytosol)
   Genes: SA0186 or SA2167

3. Protein-N(pai)-phosphohistidine:sugar N(pai)-phosphotransferase (R04111), EC 2.7.1.208
   Protein N(pi)-phospho-L-histidine + Maltose <=> Protein histidine + Maltose 6'-phosphate  (cytosol)
   Genes: SA0233 or SA2114

4. Sucrose 6-phosphate fructohydrolase (R03921), EC 3.2.1.26
   Sucrose 6'-phosphate + H2O <=> beta-D-Fructose + alpha-D-Glucose 6-phosphate  (cytosol)
   Genes: SA1846

5. ATP:alpha-D-glucose 6-phosphotransferase (R01786), EC 2.7.1.1, 2.7.1.2
   ATP + alpha-D-Glucose <=> ADP + alpha-D-Glucose 6-phosphate  (cytosol)
   Genes: SA1377

6. RXN-6182 (R02740), EC 5.3.1.9
   alpha-D-Glucose 6-phosphate <=> beta-D-Fructose 6-phosphate  (cytosol)
   Genes: SA0823

7. ATP:D-fructose 6-phosphotransferase (R03920), EC 2.7.1.1, 2.7.1.4
   ATP + beta-D-Fructose <=> ADP + beta-D-Fructose 6-phosphate  (cytosol)
   Genes: SA1845

8. alpha-D-Glucose 1-phosphate 1,6-phosphomutase (R00959), EC 5.4.2.2, 5.4.2.5
   D-Glucose 1-phosphate <=> alpha-D-Glucose 6-phosphate  (cytosol)
   Genes: SA2279

9. R06088 (R00802), EC 3.2.1.20, 3.2.1.26, 3.2.1.48
   Sucrose + H2O <=> beta-D-Fructose + alpha-D-Glucose  (cytosol)
   Genes: SA1338 or SA1846

10. alpha-D-Glucoside glucohydrolase (R00028), EC 3.2.1.20
   Maltose + H2O <=> 2 alpha-D-Glucose  (cytosol)
   Genes: SA1338

11. 1,3-beta-D-Glucan glucanohydrolase (R00308), EC 3.2.1.39, 3.2.1.58
   H2O <=> D-Glucose  (cytosol)

12. alpha,alpha-Trehalose-6-phosphate phosphoglucohydrolase (R00837), EC 3.2.1.93, 3.2.1.122
   H2O + alpha,alpha'-Trehalose 6-phosphate <=> D-Glucose + D-Glucose 6-phosphate  (cytosol)
   Genes: SA0433

13. UTP:alpha-D-glucose-1-phosphate uridylyltransferase (R00289), EC 2.7.7.9, 2.7.7.64
   UTP + D-Glucose 1-phosphate <=> Diphosphate + UDP-glucose  (cytosol)
   Genes: SA2288

14. UDPglucose:NAD+ oxidoreductase (R00286), EC 1.1.1.22
   UDP-glucose + H2O + 2 NAD+ <=> UDP-glucuronate + 2 NADH + H+  (cytosol)